Organism: Caenorhabditis elegans

Member: Glycogen [starch] synthase, gene gsy-1, UniProt Q9U2D9, EC 2.4.1.11
  [(1->4)-alpha-D-glucosyl](n) + UDP-alpha-D-glucose => [(1->4)-alpha-D-glucosyl](n+1) + UDP + H(+) [RHEA:18549] PMID:24982189
  Evidence for the pathway: experimental (PMID:24982189)
Member: Glycogenin-1, gene gyg-1, UniProt H2KYQ5, EC 2.4.1.186
  L-tyrosyl-[glycogenin] + UDP-alpha-D-glucose = alpha-D-glucosyl-L-tyrosyl-[glycogenin] + UDP + H(+) [RHEA:23360] PMID:24982189
  [1,4-alpha-D-glucosyl](n)-L-tyrosyl-[glycogenin] + UDP-alpha-D-glucose = [1,4-alpha-D-glucosyl](n+1)-L-tyrosyl-[glycogenin] + UDP + H(+) [RHEA:56560] PMID:24982189
  Cofactors: Mn(2+)
  Location: Cytoplasm. Nucleus
  Evidence for the pathway: experimental (PMID:24982189)

Pathway: glycogen biosynthesis (glycan biosynthesis) in Caenorhabditis elegans.
